Organism: Mus musculus

Ligands in cell-cell communication lists:
Cd40lg (CD40 ligand): listed by Baccin 2020, CellChatDB v2, LIANA mouse consensus; CD40 signalling; secreted signaling; secreted ligand; curators' verdict: correct; PMID 28676852, 22461623
Fn1 (Fibronectin): listed by Baccin 2020, CellChatDB v2, LIANA mouse consensus; FN1 signalling; ecm-receptor; KEGG: mmu04512; ecm ligand; curators' verdict: correct; PMID 16988024
Vtn (Vitronectin): listed by Baccin 2020, CellChatDB v2, LIANA mouse consensus; VTN signalling; ecm-receptor; KEGG: mmu04512; ecm ligand; curators' verdict: correct; PMID 16988024
Vwf (von Willebrand factor): listed by Baccin 2020, CellChatDB v2, LIANA mouse consensus; VWF signalling; ecm-receptor; KEGG: mmu04512; secreted ligand; curators' verdict: correct; PMID 16988024
Tnc (Tenascin): listed by CellChatDB v2, LIANA mouse consensus; TENASCIN signalling; ecm-receptor; KEGG: mmu04512
Tnn (Tenascin-N): listed by CellChatDB v2, LIANA mouse consensus; TENASCIN signalling; ecm-receptor; KEGG: mmu04512
Tnr (Tenascin-R): listed by CellChatDB v2, LIANA mouse consensus; TENASCIN signalling; ecm-receptor; KEGG: mmu04512
Tnxb: listed by CellChatDB v2, LIANA mouse consensus; TENASCIN signalling; ecm-receptor; KEGG: mmu04512
Ctgf: listed by Baccin 2020; GrowthFactor; ecm ligand; curators' verdict: correct; PMID 16988024
Cyr61: listed by Baccin 2020; secreted ligand; curators' verdict: correct; PMID 16988024
Fgg (Fibrinogen gamma chain): listed by Baccin 2020; ecm ligand; curators' verdict: correct; PMID 16988024
Icam4 (Intercellular adhesion molecule 4): listed by Baccin 2020; membrane ligand; curators' verdict: correct; PMID 16988024
Thbs: listed by Baccin 2020; ecm ligand; curators' verdict: correct; PMID 16988024
Thbs1 (Thrombospondin-1): listed by LIANA mouse consensus

Receptor: Itga2b+Itgb3